Organism: Homo sapiens

Subunits
Inward rectifier potassium channel 2 (KCNJ2, UniProt P63252). Probably participates in establishing action potential waveform and excitability of neuronal and muscle tissues. Inward rectifier potassium channels are characterized by a greater tendency to allow potassium to flow into the cell rather than out of it. Their voltage dependence is regulated by the concentration of extracellular potassium; as external potassium is raised, the voltage range of the channel opening shifts to more positive voltages. The inward rectification is mainly due to the blockage of outward current by internal magnesium. Can be blocked by extracellular barium or cesium
Inward rectifier potassium channel 4 (KCNJ4, UniProt P48050). This receptor is controlled by G proteins. Inward rectifier potassium channels are characterized by a greater tendency to allow potassium to flow into the cell rather than out of it. Their voltage dependence is regulated by the concentration of extracellular potassium; as external potassium is raised, the voltage range of the channel opening shifts to more positive voltages. The inward rectification is mainly due to the blockage of outward current by internal magnesium. Can be blocked by extracellular barium and cesium

Transport
Potassium: Cardiomyocyte, Cytosol => Extracellular Space; transporter in Cardiomyocyte, Cell Membrane

Enzyme or complex: Inward rectifier potassium channel (IK1)